Organism: Escherichia coli
Category: Metabolite Pathway / Metabolic

## Summary
The biosynthesis of thiamin begins with a PRPP being degraded by reacting with a water molecule and an L-glutamine through a amidophosphoribosyl transferase resulting in the release of an L-glutamate, a diphosphate and a 5-phospho-beta-d-ribosylamine(PRA). The latter compound, PRA, is further degrade through a phosphoribosylamine glycine ligase by reacting with a glycine and an ATP. This reaction results in the release of a hydrogen ion, an ADP, a phosphate and a N1-(5-phospho-beta-d-ribosyl)glycinamide(GAR). GAR can be metabolized by two different phosphoribosylglycinamide formyltransferase. GAR reacts with a N10-formyl tetrahydrofolate, in this case 10-formyl-tetrahydrofolate mono-L-glutamate, through a phosphoribosylglycinamide formyltransferase 1 resulting in the release of a hydroge ion, a tetrahydrofolate and a N2-formyl-N1-(5-phospho-Beta-D-ribosyl)glycinamide(FGAR). On the other hand, GAR can react with a formate and an ATP molecule through a phosphoribosylglycinamide formyltransferase 2 resulting in a release of a ADP, a phosphate, a hydrogen ion and a FGAR. The FGAR compound gets degraded by interacting with a water molecule, an L-glutamine and an ATP molecule thorugh a phosphoribosylformylglycinamide synthase resulting in the release of a L-glutamate, a phosphate, an ADP molecule, a hydrogen ion and a 2-(formamido)-N1-(5-phopho-Beta-D-ribosyl)acetamidine (FGAM). This compound is further degraded by reacting with an ATP molecule through a phosphoribosylformylglycinamide cyclo-ligase resulting in the release of a phosphate, an ADP, a hydrogen ion and a 5-amino-1-(5-phospho-beta-d-ribosyl)imidazole (AIR). The AIR molecule is degraded by reacting with a S-adenosyl-L-methionine through a HMP-P synthase resulting in the release of 3 hydrogen ions, a carbon monoxide, a formate molecule, L-methionine, 5'-deoxyadenosine and 4- amino-2-methyl-5-phophomethylpyrimidine (HMP-P). This resulting compound is phosphorylated thorugh a ATP driven phosphohydroxymethylpyrimidine kinase resulting in the release of an ADP and 4-amino-2-methyl-5-diphosphomethylpyrimidine (HMP-PP). The resulting compound interacts with a thiazole tautomer and 2 hydrogen ion through a Thiamine phosphate synthase resulting in the release of a pyrophosphate, a carbon dioxide molecule and Thiamin phosphate. This compound is phosphorylated through an ATP driven thiamin monophosphate kinase resulting in a release of an ADP and a thiamin diphosphate.

## Proteins
Phosphoribosylformylglycinamidine cyclo-ligase (purM, P08178); Phosphoribosylglycinamide formyltransferase (purN, P08179); Phosphomethylpyrimidine synthase (thiC, P30136); Phosphoribosylamine--glycine ligase (purD, P15640); Phosphoribosylformylglycinamidine synthase (purL, P15254); Thiamine-phosphate pyrophosphorylase (thiE, P30137); Amidophosphoribosyltransferase (purF, P0AG16); Thiamine-monophosphate kinase (thiL, P0AGG0); Hydroxymethylpyrimidine/phosphomethylpyrimidine kinase (thiD, P76422); Phosphoribosylglycinamide formyltransferase 2 (purT, P33221)

## Metabolites
10-formyl-tetrahydrofolate mono-L-glutamate; 2-((2R,5Z)-2-Carboxy-4-methylthiazol-5(2H)-ylidene)ethyl phosphate; 2-(Formamido)-N1-(5-phospho-D-ribosyl)acetamidine; 4-amino-2-methyl-5-diphosphomethylpyrimidine; 4-amino-2-methyl-5-phosphomethylpyrimidine; 5'-Deoxyadenosine; 5'-Phosphoribosyl-N-formylglycinamide; 5-Aminoimidazole ribonucleotide; 5-Phosphoribosylamine; Adenosine diphosphate; Adenosine triphosphate; Carbon dioxide; Carbon monoxide; Formic acid; Glycine; Hydrogen Ion; L-Glutamic acid; L-Glutamine; L-Methionine; N1-(5-phospho-β-D-ribosyl)glycinamide; Phosphate; Phosphoribosyl pyrophosphate; Pyrophosphate; S-Adenosylmethionine; Thiamine monophosphate; Thiamine pyrophosphate; Water; tetrahydropteroyl mono-L-glutamate

## Steps
1. Water + L-Glutamine + Phosphoribosyl pyrophosphate => L-Glutamic acid + 5-Phosphoribosylamine + Pyrophosphate; catalyst: amidophosphoribosyl transferase (purF); EC 2.4.2.14
2. 5-Phosphoribosylamine + Glycine + Adenosine triphosphate => Adenosine diphosphate + Hydrogen Ion + N1-(5-phospho-β-D-ribosyl)glycinamide + Phosphate; catalyst: Phosphoribosylamine--glycine ligase (purD); EC 6.3.4.13
3. 10-formyl-tetrahydrofolate mono-L-glutamate + N1-(5-phospho-β-D-ribosyl)glycinamide => Hydrogen Ion + tetrahydropteroyl mono-L-glutamate + 5'-Phosphoribosyl-N-formylglycinamide; catalyst: Phosphoribosylglycinamide formyltransferase (purN); EC 2.1.2.2
4. Water + L-Glutamine + 5'-Phosphoribosyl-N-formylglycinamide + Adenosine triphosphate => 2-(Formamido)-N1-(5-phospho-D-ribosyl)acetamidine + Adenosine diphosphate + L-Glutamic acid + Hydrogen Ion + Phosphate; catalyst: Phosphoribosylformylglycinamidine synthase (purL); EC 6.3.5.3
5. 2-(Formamido)-N1-(5-phospho-D-ribosyl)acetamidine + Adenosine triphosphate => Adenosine diphosphate + Hydrogen Ion + 5-Aminoimidazole ribonucleotide + Phosphate; catalyst: phosphoribosylformylglycinamide cyclo-ligase (purM); EC 6.3.3.1
6. 5-Aminoimidazole ribonucleotide + S-Adenosylmethionine => 3 Hydrogen Ion + 5'-Deoxyadenosine + Carbon monoxide + 4-amino-2-methyl-5-phosphomethylpyrimidine + Formic acid + L-Methionine; catalyst: Phosphomethylpyrimidine synthase (thiC); EC 4.1.99.17
7. 4-amino-2-methyl-5-phosphomethylpyrimidine + Adenosine triphosphate => Adenosine diphosphate + 4-amino-2-methyl-5-diphosphomethylpyrimidine; catalyst: hydroxymethylpyrimidine kinase / phosphohydroxymethylpyrimidine kinase (thiD); EC 2.7.1.49
8. 2-((2R,5Z)-2-Carboxy-4-methylthiazol-5(2H)-ylidene)ethyl phosphate + Hydrogen Ion + 4-amino-2-methyl-5-diphosphomethylpyrimidine => Carbon dioxide + Thiamine monophosphate + Pyrophosphate; catalyst: Thiamine-phosphate pyrophosphorylase (thiE); EC 2.5.1.3
9. Thiamine monophosphate + Adenosine triphosphate => Adenosine diphosphate + Thiamine pyrophosphate; catalyst: Thiamine-monophosphate kinase (thiL); EC 2.7.4.16
10. N1-(5-phospho-β-D-ribosyl)glycinamide + Formic acid + Adenosine triphosphate => Adenosine diphosphate + Hydrogen Ion + Phosphate + 5'-Phosphoribosyl-N-formylglycinamide; catalyst: Phosphoribosylglycinamide formyltransferase 2 (purT); EC 2.1.2.-

## References
PMID 8501063, PMID 18953358, PMID 20886485, PMID 15326535, PMID 14973012, PMID 6277938, PMID 3040734, PMID 7037784, PMID 2687276, PMID 2182115, PMID 8265357, PMID 8117714, PMID 9097040, PMID 9278503, PMID 3301838

Pathway: Thiamine Pyrophosphate Biosynthesis (SMP0002042, PW002028)